Relations of Homo sapiens ZNF607 in Comparative Toxicogenomics Database, through Pathway Commons
Gene-to-gene relations here were derived automatically, often by joining two papers through a shared chemical. They need not mean that one gene acts on the other.

ZNF607 has its state changed by CXCL8 [PMID 25435355, 28238931]; HSPA1A [PMID 25435355, 31730894].
ZNF607 is affected by CGP 52608 [PMID 28238834]; N(alpha)-methyl-L-tryptophan [PMID 31054353]; benzo[a]pyrene [PMID 25435355, 27901495]; cobalt dichloride [PMID 19376846]; copper(II) sulfate [PMID 19549813]; dioxygen [PMID 24236059]; leflunomide [PMID 28988120]; methylmercury chloride [PMID 28001369]; sodium arsenite [PMID 20050688]; sodium dodecyl sulfate [PMID 31734321]; sunitinib [PMID 31533062]; valproic acid [PMID 29154799].
ZNF607 is in a complex with RORA.